Glycolysis in Aedes togoi (Mosquito) (Ochlerotatus togoi)

Class: Carbohydrate degradation

Sub-pathway: D-glyceraldehyde 3-phosphate from glycerone phosphate
Step 1 of 1: Triosephosphate isomerase, gene Tpi, UniProt P92119, EC 5.3.1.1
  D-glyceraldehyde 3-phosphate = dihydroxyacetone phosphate [RHEA:18585]
  Evidence for the pathway: by sequence model
